RHEA:18825: sucrose--1,6-alpha-glucan 3(6)-alpha-glucosyltransferase

Enzyme classification: EC 2.4.1.125, sucrose--1,6-alpha-glucan 3(6)-alpha-glucosyltransferase; EC 2.4.1.5, dextransucrase
Equation: [(1->6)-alpha-D-glucosyl](n) + sucrose = [(1->6)-alpha-D-glucosyl](n+1) + D-fructose
Left side:
- [(1->6)-alpha-D-glucosyl](n): POLYMER:11145; formula H2O(C6H10O5)n, charge (0)(0)n; polymer of CHEBI:18269
- sucrose: CHEBI:17992; formula C12H22O11, charge 0; SMILES OC[C@H]1O[C@@](CO)(O[C@H]2O[C@H](CO)[C@@H](O)[C@H](O)[C@H]2O)[C@@H](O)[C@@H]1O
Right side:
- [(1->6)-alpha-D-glucosyl](n+1): POLYMER:11144; formula H2O(C6H10O5)n+1, charge (0)(0)n+1; polymer of CHEBI:18269
- D-fructose [D-fructofuranose]: CHEBI:37721; formula C6H12O6, charge 0; SMILES OC[C@H]1OC(O)(CO)[C@@H](O)[C@@H]1O
Status: approved, chemically balanced.
Gene Ontology function: GO:0047849 dextransucrase activity
Cross-references: MetaCyc 2.4.1.125-RXN; KEGG R02120

Enzymes curated in Swiss-Prot (10 proteins, 3 organisms):
- Leuconostoc mesenteroides: dsrF, Dextransucrase 1 (B2MUU6); Dextransucrase (P85080; experimental); dsrF, Dextransucrase 2 (P85089; experimental); Dextransucrase (P86897; experimental)
- Streptococcus downei (Streptococcus sobrinus): gtfI, Glucosyltransferase-I (P11001); Glucosyltransferase-I (P27470); gtfS, Glucosyltransferase-S (P29336)
- Streptococcus mutans serotype c (strain ATCC 700610 / UA159): gtfB, Glucosyltransferase-I (P08987); gtfC, Glucosyltransferase-SI (P13470); gtfD, Glucosyltransferase-S (P49331)

Literature: PMID:13651133
